# complement subcomponent C_overbar_1s_
EC 3.4.21.42
Class: Hydrolases > Acting on peptide bonds (peptidases) > Serine endopeptidases
Also called: C1 esterase; activated complement C1s; complement C_overbar_1r_

Reaction:
- Cleavage of Arg!Ala bond in complement component C4 to form C4a and C4b, and Lys(or Arg)!Lys bond in complement component C2 to form C2a and C2b: the "classical" pathway C3 convertase

Comment:
- Activated from proenzyme C1s in plasma by complement subcomponent C_overbar_1r_. In peptidase family S1 (trypsin family)

Orthologs:
- complement component 1, s subcomponent (C1S, K01331): human C1S

History:
- EC 3.4.21.42 created 1981

References:
- Sim RB. The human complement system serine proteases C1r and C1s and their proenzymes. Methods Enzymol 80 Pt C:26-42 (1981) PMID:6281620
- Mackinnon CM et al. Molecular cloning of cDNA for human complement component C1s. The complete amino acid sequence. Eur J Biochem 169:547-53 (1987) PMID:3500856
- Muller-Eberhard HJ. Molecular organization and function of the complement system. Annu Rev Biochem 57:321-47 (1988) PMID:3052276
- Skoog MT et al. The specificity of two proteinases that cleave adjacent to arginine, C1 esterase and acrosin, for peptide p-nitroanilide substrates. Biochim Biophys Acta 996:89-94 (1989) PMID:2500154
